Pathway: nitrogen metabolism
Organism: Zea mays (Maize)

Class: Energy metabolism

Member: Ferredoxin-dependent glutamate synthase, chloroplastic, gene GLSF, UniProt P23225, EC 1.4.7.1
  2 oxidized [2Fe-2S]-[ferredoxin] + 2 L-glutamate = L-glutamine + 2 reduced [2Fe-2S]-[ferredoxin] + 2-oxoglutarate + 2 H(+) [RHEA:12128]
  Cofactors: [3Fe-4S] cluster, FAD, FMN
  Location: Plastid, chloroplast stroma
